Steap1 (MGI:MGI:1917608)
GO-CAM causal activity model. Organism: Mus musculus.

Annotated activities:
- Steap1 acts causally upstream of or within not copper ion import [PMID 16609065]
- Steap1 acts causally upstream of or within not iron ion import across cell outer membrane [PMID 16609065]
- Steap1 has not cupric reductase (NADH) activity [PMID 16609065]
- Steap1 has not ferric-chelate reductase (NADPH) activity [PMID 16609065]
- Steap1 has not oxidoreductase activity, acting on metal ions, NAD or NADP as acceptor [PMID 16609065]
Other statements:
- Steap1 (located in endosome) [PMID 16609065]
- Steap1 (located in plasma membrane) [PMID 16609065]